5'-nucleotidase yfbR (yfbR, b2291, UniProt P76491); also called 5'-deoxyribonucleotidase, Nucleoside 5'-monophosphate phosphohydrolase

Organism: Escherichia coli K-12 MG1655
EC: 3.1.3.89
Location: Cytoplasm (Potential)
General function: Involved in catalytic activity
Specific function: Nucleotidase that shows strict specificity toward deoxyribonucleoside 5'-monophosphates and does not dephosphorylate 5'-ribonucleotides or ribonucleoside 3'-monophosphates. Might be involved in the regulation of all dNTP pools in E.coli

Reactions:
5'-Ribonucleotide + Water <=> Ribonucleoside + Phosphate
Deoxynucleoside 5'-phosphate + Water <=> Deoxynucleoside + Phosphate

Metabolites:
2'-Deoxyguanosine 5'-monophosphate; 5-Thymidylic acid; Adenosine; Adenosine monophosphate; Cytidine; Cytidine monophosphate; dCMP; Deoxyadenosine; Deoxyadenosine monophosphate; Deoxycytidine; Deoxyguanosine; Deoxyinosine; Deoxyuridine; DIMP; dUMP; Guanosine; Guanosine monophosphate; Inorganic phosphate; Inosine; Inosinic acid; Nicotinamide riboside; Nicotinamide ribotide; Phosphate; Thymidine; Uridine; Uridine 5'-monophosphate; Water; Xanthosine; Xanthylic acid

Gene Ontology:
Function: catalytic activity

References:
PMID 9278503, PMID 16738553, PMID 15489502